Ligand: Ybx1
Organism: Mus musculus
Protein name: Y-box-binding protein 1

Receptors in cell-cell communication lists:
Notch1 (Neurogenic locus notch homolog protein 1): listed by LIANA mouse consensus
Notch3 (Neurogenic locus notch homolog protein 3): listed by ConnectomeDB2025; inferred from the human pair; PMID 30321499